DHX15 (DEAH (Asp-Glu-Ala-His) box polypeptide 15)
Signalling relations curated in SPIKE. Organism: Homo sapiens.

- Upstream: MYC activates (+) DHX15 by transcription regulation. MYC putative target genes [Zeller 2006, PMID 17093053]
- Upstream: ATM regulates (effect not stated) DHX15 by phosphorylation. Shelly
- Interacts with: YWHAB [PMID 15324660]; WBP4 [PMID 16055720]; YWHAG [PMID 15324660]; SF3A2 [PMID 17332742]